Modifying Anthocyanins Biosynthesis in Tomato Hairy Roots: A Test Bed for Plant Resistance to Ionizing Radiation and Antioxidant Properties in Space
Modifying Anthocyanins Biosynthesis in Tomato Hairy Roots: A Test Bed for Plant Resistance to Ionizing Radiation and Antioxidant Properties in Space. Silvia Massa, et al. Front Plant Sci. 2022;13:830931. PMC8909381, F6

Schematic diagram of the anthocyanin biosynthetic pathway. The structural genes upregulated by ectopic expression of PhAN4 in MicroTom HRCs and leading to accumulation of compounds are in black and marked by red boxes. PAL, phenylalanine ammonia-lyase; C4H, cinnamate-4-hydroxylase; 4CL, 4-coumarate CoA ligase; CHS, chalcone synthase; CHI, chalcone isomerase; F3′H, flavonoid-3′-hydroxylase; F3′5′H, flavonoid-3′,5′-hydroxylase; DFR, dihydroflavonol reductase; ANS, anthocyanin synthase; OMT, O-methyltransferase; AAT, anthocyanin acyltransferase; RT, rhamnosyltransferase; UFGT, UDP-glucose flavonoid 3-O-glucosyl transferase; AA7GT, cyanidin-3-O-glucoside-7-O-glucosyltransferase; ANP, anthocyanin permease; GST, glutathione-S-transferase.
